Pathway figure: EGFR pathway and mechanism of action of osimertinib.Abbreviation: EGFR, epidermal growth factor receptor; TGF, transforming growth factor
Paper: Osimertinib in the treatment of non-small-cell lung cancer: design, development and place in therapy. Mariacarmela Santarpia, et al. Lung Cancer (Auckl). 2017;8:109-125. PMC5571822, F1
Candidate Homo sapiens genes, from OCR of the figure and alias matching: TGFA, EGF, JAK1, JAK2, STAT3, MTOR
Candidate Mus musculus genes, from OCR of the figure and alias matching: Tgfa, Egf, tk, ras, Jak1, Jak2, Stat3, Mtor
